Adrenergic signalling pathway and mechanisms
Cancer and Stress: Does It Make a Difference to the Patient When These Two Challenges Collide?. Anem Iftikhar, et al. Cancers (Basel). 2021 Jan;13(2):163. PMC7825104, F3

Adrenergic signalling pathway and mechanisms. The binding of Epinephrine (E) and Norepinephrine (N) to β-adrenergic receptors (β-ADR) results in Gαs-mediated activation of adenylyl cyclase (1,2). This causes a transient influx of cyclic AMP (cAMP) (3). cAMP activates the two effector pathways, Protein Kinase A (PKA) and exchange protein directly activated by cyclic AMP (EPAC) (4). PKA phosphorylates Bcl-2 associated agonist of cell death (BAD) which makes the cells resistant to apoptosis and anoikis (5). It also phosphorylates β-adrenergic receptor kinase (BARK) which recruits β-arrestin, further phosphorylating Src and Focal Adhesion Kinase (FAK), resulting in cell motility (6). In cervical cancer cells, sustained adrenergic signalling that results in PKA activation causes inhibition of the tumour suppressive Hippo Yap pathway. PKA targets the tumour suppressor Neurofibromin 2 (NF-2), as a result of which the downstream phosphorylation of mammalian Ste20-like kinases ½ (MST1/2; homologs of Drososphila Hippo (Hpo)), large tumour suppressor ½ (LATS ½; homologs of Drosophila Warts (Wts)) and Yes-Associated Protein (YAP) is inhibited. The dephosphorylated YAP translocates into the nucleus and inhibits apoptosis (7). β-adrenergic receptors activated by stress lead to cAMP-PKA/AKT/mTOR/P70S6K/HIFα pathway-dependent proliferation and angiogenesis (8). EPAC leads to the activation of BRAF-MAPK signalling pathway (9). The transcription factors STAT3, CREB, ETS, AP1 are phosphorylated by PKA as well as by EPAC (10) which upregulate the expression of vascular endothelial growth factor (VEGF), interleukin (IL)-6, IL-8, matrix metalloproteinases (MMPs), SNAI-2 involved in angiogenesis and invasion. Adapted from [,,,].

Candidate Homo sapiens genes, from OCR of the figure and alias matching: BRAF, BAD, STAT3, MST1, LATS1, MTOR, HIF1A, SNAI2
